E3 ubiquitin ligase: MID2 (midline 2)
Species: Homo sapiens
Database: UbiBrowser, known E3 ligase substrates
Description: E3 family: RING

Substrates (1):
- LRRK2 (leucine rich repeat kinase 2): TRIM1 mediates poly-K48 ubiquitination of LRRK2 to drive its proteasomal degradation.; PMID 35266954
